Target: NEO1
Organism: Homo sapiens
Identifier: Q92859
Protein name: Neogenin

Regulation collected from pathway and interaction resources:
1. NTN1 (Netrin-1) activates NEO1 [CellTalkDB, Cellinker, EMBRACE, Fantom5, HPRD, Ramilowski2015, SIGNOR, STRING, connectomeDB2020, iTALK; PMID 12636918, 8861902, 126, 28245592]
2. NTN3 (Netrin-3) activates NEO1 [CellTalkDB, Fantom5, HPMR, HPRD, Ramilowski2015, SIGNOR, STRING, Wang, connectomeDB2020, iTALK; PMID 15520228, 10366627, 1, 28245592]
3. RGMB (Repulsive guidance molecule B) acts on NEO1 [CellTalkDB, Cellinker, EMBRACE, Fantom5, HINT, Ramilowski2015, STRING, connectomeDB2020, iTALK; PMID 15258590, 19944164, 25938661]
4. RGMA (Repulsive guidance molecule A) inhibits (majority of sources) or activates NEO1 [CellTalkDB, EMBRACE, Fantom5, HPMR, KEGG, Ramilowski2015, SIGNOR, STRING, Wang, connectomeDB2020, iTALK; PMID 15258590, 18485097]
5. ICAM5 (Intercellular adhesion molecule 5) acts on NEO1 [ICELLNET; PMID 32822567]
6. IGFBP7 (Insulin-like growth factor-binding protein 7) acts on NEO1 [ICELLNET; PMID 32822567]
7. IGFBPL1 (Insulin-like growth factor-binding protein-like 1) acts on NEO1 [ICELLNET; PMID 32822567]
8. LTF (Lactotransferrin) acts on NEO1 [ICELLNET; PMID 32822567]
9. NTN4 (Netrin-4) activates NEO1 [SIGNOR; PMID 28245592]
10. PTK2 (Focal adhesion kinase 1) acts on NEO1 [HPRD, Lit-BM-17, PhosphoPoint; PMID 15494733]
11. Signalling regulators without a cited paper, each acts on NEO1: TBC1D24 [EMBRACE]
12. FOXP3 (Forkhead box protein P3) regulates transcription of NEO1 [HTRIdb; PMID 20554955]
13. hsa-miR-18a-5p targets the mRNA of NEO1 [miRTarBase; PMID 24657544]
14. hsa-miR-548ba targets the mRNA of NEO1 [miRTarBase; PMID 32042028]

Intercellular roles and location: adhesion, cell adhesion, cell surface, cell surface ligand, extracellular, intracellular, plasma membrane, plasma membrane transmembrane, receptor, transmembrane, transmembrane predicted
SIGNOR pathways: Axon guidance
SignaLink pathways: TGF